MNXR130573: glucuronosyltransferase

Reaction: UDP + Clozapine beta-D-glucuronide = UDP-alpha-D-glucuronate + clozapine
Not balanced or not checked.
EC numbers: 2.4.1.17 (glucuronosyltransferase)

The same reaction in each source database:
- SABIO-RK 11530: UDPglucuronate + Clozapine = UDP + Clozapine beta-D-glucuronide
